Organism: Streptomyces coelicolor A3(2)
Source: Abasy Atlas

Targets (4):
- SCO1541, regulator: weak evidence
- SCO3926, regulator: weak evidence
- SCO2924: weak evidence
- SCO3925, transcriptional regulator: weak evidence

Regulon: SCO3198 regulon
